acyl-homoserine-lactone acylase
KEGG ortholog K07116
Symbol: pvdQ, quiP
EC: 3.5.1.97

[Functional classification]
* KEGG Orthology (KO) > Not Included in Pathway or Brite > Unclassified: metabolism > Enzymes with EC numbers
* Enzymes > 3. Hydrolases > 3.5  Acting on carbon-nitrogen bonds, other than peptide bonds > 3.5.1  In linear amides > 3.5.1.97  acyl-homoserine-lactone acylase

[Genes in model organisms]
* Pseudomonas aeruginosa PAO1: quiP, pvdQ
* Synechocystis sp. PCC 6803: slr0378

[Cross-references]
* COG: COG2366

[References]
* Lin YH et al. Acyl-homoserine lactone acylase from Ralstonia strain XJ12B represents a novel and potent class of quorum-quenching enzymes. Mol Microbiol 47:849-60 (2003) doi:10.1046/j.1365-2958.2003.03351.x
* Sio CF et al. Quorum quenching by an N-acyl-homoserine lactone acylase from Pseudomonas aeruginosa PAO1. Infect Immun 74:1673-82 (2006) doi:10.1128/IAI.74.3.1673-1682.2006
